phospholipids as signalling intermediaries

Organism: Homo sapiens
Source: BioCarta (as imported by the Pathway Interaction Database) edg1pathway

Outcomes:
- lamellipodium assembly: activated by: PI3K {active}
- actin filament organization: activated by: RAC1 {active}
- chemotaxis: activated by: RAC1 {active}
- cell survival: activated by: ERK2 (MAPK1) {active}
- cell survival: activated by: ERK1 (MAPK3) {active}
- cell proliferation: activated by: ERK1 (MAPK3) {active}
- cell proliferation: activated by: ERK2 (MAPK1) {active}

Steps (the source gives no order; links and order are inferred where one step's product is used by another):

1. Complex assembly
Equation: PDGF-alpha (PDGFA) [extracellular region] + PDGF R (PDGFRA) -> PDGF/PDGF R
Where:
  PDGF/PDGF R = complex of PDGF-alpha (PDGFA), PDGF R (PDGFRA)
Leads to: step 2

2. Complex assembly
Equation: 2 PDGF/PDGF R -> PDGF/PDGF/PDGF R/PDGF R
Where:
  PDGF/PDGF/PDGF R/PDGF R = complex of 2 PDGF-alpha (PDGFA), 2 PDGF R (PDGFRA)
Leads to: step 3

3.
Equation: SPHK1 -> SPHK1 {active}
Enzyme or catalyst: PDGF/PDGF/PDGF R/PDGF R
Leads to: step 6

4.
Equation: PKC -> PKC {active}
Enzyme or catalyst: PMA
Where:
  PKC = any of PKC-alpha (PRKCA), PKC-beta (PRKCB)
  PKC {active} = any of PKC-alpha (PRKCA), PKC-beta (PRKCB)
Leads to: step 5

5.
Equation: SPHK1 -> SPHK1 {active}
Enzyme or catalyst: PKC {active}
Inhibitors (-): SKIP (SPHKAP)
Leads to: step 6

6.
Equation: sphingosine -> S1P [cytoplasm]
Enzyme or catalyst: SPHK1 {active}
Leads to: step 7

7. Transport
Equation: S1P [cytoplasm] -> S1P [extracellular region]
Leads to: step 9

8.
Equation: sphingomyelin -> S1P
Location: extracellular region
Enzyme or catalyst: SM | ceramidase (ASAH1) | SPHK1
Where:
  SM = any of sphingomyelin phosphodiesterase 2 neutral membrane (SMPD2), A-SMase (SMPD1)
Leads to: step 9

9.
Equation: EDG1/G-beta/G-gamma/G-alpha-i + S1P [extracellular region] -> S1P/EDG1/G-beta/G-gamma/G-alpha-i
Where:
  EDG1/G-beta/G-gamma/G-alpha-i = complex of G-alpha-I (GNAI1), G-gamma (GNGT1), EDG1 (S1PR1), G-beta (GNB1)
  S1P/EDG1/G-beta/G-gamma/G-alpha-i = complex of S1P, G-alpha-I (GNAI1), G-gamma (GNGT1), EDG1 (S1PR1), G-beta (GNB1)
Leads to: step 24, step 26, step 21, step 16, step 14, step 10

10.
Equation: PI3K -> PI3K {active}
Enzyme or catalyst: S1P/EDG1/G-beta/G-gamma/G-alpha-i
Where:
  PI3K = complex of PI3K regulatory subunit polypeptide 1 (PIK3R1), phosphatidylinositol-4,5-bisphosphate 3-kinase (PIK3CA)
  PI3K {active} = complex of PI3K regulatory subunit polypeptide 1 (PIK3R1), phosphatidylinositol-4,5-bisphosphate 3-kinase (PIK3CA)
Leads to: step 11, cell proliferation, lamellipodium assembly

11.
Equation: PIP2 -> PIP3
Enzyme or catalyst: PI3K {active}
Leads to: step 12

12.
Equation: PDK-1 (PDPK1) -> PDK-1 (PDPK1) {active}
Enzyme or catalyst: PIP3
Leads to: step 13

13.
Equation: AKT (AKT1) -> AKT (AKT1) {active}
Enzyme or catalyst: PDK-1 (PDPK1) {active}
Leads to: step 14, cell survival

14.
Equation: S1P/EDG1/G-beta/G-gamma/G-alpha-i -> S1P/EDG1/G-beta/G-gamma/G-alpha-i {active}
Enzyme or catalyst: AKT (AKT1) {active}
Where:
  S1P/EDG1/G-beta/G-gamma/G-alpha-i {active} = complex of S1P, G-alpha-I (GNAI1), G-gamma (GNGT1), EDG1 (S1PR1), G-beta (GNB1)
Leads to: step 15

15.
Equation: RAC1 + gtp -> RAC1 {active} + guanosine diphosphate
Enzyme or catalyst: S1P/EDG1/G-beta/G-gamma/G-alpha-i {active}
Leads to: actin filament organization, chemotaxis

16.
Equation: SHC/GRB2/SOS-1 -> SHC/GRB2/SOS-1 {active}
Enzyme or catalyst: S1P/EDG1/G-beta/G-gamma/G-alpha-i
Where:
  SHC/GRB2/SOS-1 = complex of GRB2, SHC (SHC1), Sos1
  SHC/GRB2/SOS-1 {active} = complex of GRB2, SHC (SHC1), Sos1
Leads to: step 17

17.
Equation: RAS (HRAS) + gtp -> RAS (HRAS) {active} + guanosine diphosphate
Enzyme or catalyst: SHC/GRB2/SOS-1 {active}
Leads to: step 18

18.
Equation: RAF1 -> RAF1 {active}
Enzyme or catalyst: RAS (HRAS) {active}
Leads to: step 19

19.
Equation: MEK2 (MAP2K2) + MEK1 (MAP2K1) -> MEK1 (MAP2K1) {active} + MEK2 (MAP2K2) {active}
Enzyme or catalyst: RAF1 {active}
Leads to: step 20

20.
Equation: ERK1 (MAPK3) + ERK2 (MAPK1) -> ERK1 (MAPK3) {active} [cytoplasm] + ERK2 (MAPK1) {active} [cytoplasm]
Enzyme or catalyst: MEK1 (MAP2K1) {active} | MEK2 (MAP2K2) {active}
Leads to: cell proliferation, cell survival

21.
Equation: PI3K-gamma (PIK3C2G) -> PI3K-gamma (PIK3C2G) {active}
Enzyme or catalyst: S1P/EDG1/G-beta/G-gamma/G-alpha-i
Leads to: step 22

22.
Equation: FAK (PTK2) -> FAK (PTK2) {active}
Enzyme or catalyst: PI3K-gamma (PIK3C2G) {active}
Leads to: step 23

23.
Equation: integrin alpha V/integrin beta 3 -> integrin alpha V/integrin beta 3 {active}
Enzyme or catalyst: FAK (PTK2) {active}
Where:
  integrin alpha V/integrin beta 3 = complex of integrin alpha V (ITGAV), integrin beta 3 (ITGB3)
  integrin alpha V/integrin beta 3 {active} = complex of integrin alpha V (ITGAV), integrin beta 3 (ITGB3)

24.
Equation: SRC -> SRC {active}
Enzyme or catalyst: S1P/EDG1/G-beta/G-gamma/G-alpha-i
Leads to: step 25

25. Transport
Equation: k+ [extracellular region] -> k+ [cytoplasm]
Enzyme or catalyst: SRC {active}

26.
Equation: 3',5'-cyclic amp synthetase (ADCY1) -> 3',5'-cyclic amp synthetase (ADCY1) {inactive}
Enzyme or catalyst: S1P/EDG1/G-beta/G-gamma/G-alpha-i

Genes (33): ADCY1, AKT1, ASAH1, GNAI1, GNB1, GNGT1, GRB2, HRAS, ITGAV, ITGB3, MAP2K1, MAP2K2, MAPK1, MAPK3, PDGFA, PDGFRA, PDPK1, PIK3C2G, PIK3CA, PIK3R1, PRKCA, PRKCB, PTK2, RAC1, RAF1, S1PR1, SHC1, SMPD1, SMPD2, SOS1, SPHK1, SPHKAP, SRC